A, Ceramide-S1P signaling pathway; B, structures of ABC294640 and 17Beta-estradiol (E2)
Antiestrogenic Effects of the Novel Sphingosine Kinase-2 Inhibitor ABC294640. James W. Antoon, et al. Endocrinology. 2010 Nov;151(11):5124-5135. PMC2954724, F1

A, Ceramide-S1P signaling pathway; B, structures of ABC294640 and 17β-estradiol (E2).
